Variant: ATXN3 mutation
KEGG variant 4287v1, Homo sapiens
Type: Loss of function
Gene: ATXN3  ataxin-3 reference isoform

[Variations]
mutations; OmimVar: 607047

[Networks]
Spinocerebellar ataxia (nt06462)
Pathways of neurodegeneration (nt06466)
Autophagy (nt06532)

[Diseases]
Spinocerebellar ataxia (SCA) (H00063)

[References]
Paulson H. Spinocerebellar Ataxia Type 3 GeneReviews (1993)
Kawaguchi Y et al. CAG expansions in a novel gene for Machado-Joseph disease at chromosome 14q32.1. Nat Genet 8:221-8 (1994) PMID:7874163
